EC 4.2.2.13: exo-(1->4)-alpha-D-glucan lyase

Other names: alpha-1,4-glucan 1,5-anhydro-D-fructose eliminase; alpha-1,4-glucan exo-lyase; alpha-1,4-glucan lyase; exo-(1,4)-alpha-D-glucan lyase; exo-alpha-1,4-glucan lyase
Class: Lyases (EC 4.-.-.-) > Carbon-oxygen lyases (EC 4.2.-.-) > Acting on polysaccharides (EC 4.2.2.-)
Reaction catalysed:
- linear alpha-glucan = (n-1) 1,5-anhydro-D-fructose + D-glucose
Comments:
- Catalyzes the sequential degradation of (1->4)-alpha-D-glucans from the non-reducing end with the release of 1,5-anhydro-D-fructose.
- Thus, for an alpha-glucan containing n (1->4)-linked glucose units, the final products are 1 glucose plus (n-1) 1,5-anhydro-D-fructose.
- Maltose, maltosaccharides and amylose are all completely degraded.
- Does not degrade (1->6)-alpha-gucosidic bonds and thus the degradation of a branched glucan, such as amylopectin or glycogen, will result in the formation of 1,5-anhydro-D-fructose plus a limit dextrin.
- Other enzymes involved in the anhydrofructose pathway are EC 4.2.1.110, EC 4.2.1.111 and EC 5.3.2.7.
